MNXR110145: R06325

Reaction: (1R,2S,3S,4S,5S,8R,9R,12R)-5-Hydroxy-8-(hydroxymethyl)-4-methyl-13-methylidenetetracyclo[10.2.1.01,9.03,8]pentadecane-2,4-dicarboxylic acid (MNXM3993) = gibberellin A36 (MNXM3999)
Not balanced or not checked.
Compounds:
- (1R,2S,3S,4S,5S,8R,9R,12R)-5-Hydroxy-8-(hydroxymethyl)-4-methyl-13-methylidenetetracyclo[10.2.1.01,9.03,8]pentadecane-2,4-dicarboxylic acid (MNXM3993; chebi:182499), C20H28O6, charge 0, SMILES C=C1C[C@]23C[C@H]1CC[C@H]2[C@]1(CO)CC[C@H](O)[C@@](C)(C(=O)O)[C@H]1[C@@H]3C(=O)O
- gibberellin A36 (MNXM3999; chebi:29595), C20H26O6, charge 0, SMILES C=C1C[C@]23C[C@H]1CC[C@H]2[C@]1(C=O)CC[C@H](O)[C@@](C)(C(=O)O)[C@H]1[C@@H]3C(=O)O

The same reaction in each source database:
- KEGG R06325: Gibberellin A37 open lactone <=> Gibberellin A36
- ModelSEED rxn04198 (R06325): Gibberellin A37 open lactone = 2 H+ + Gibberellin A36
